GA12/13-p115RhoGEF-Rho signalling pathway
Signalling mechanisms of RhoGTPase regulation by the heterotrimeric G proteins G12 and G13. Tohru Kozasa, et al. J Biochem. 2011 Oct;150(4):357-369. PMC3218643, F1

Gα12/13-p115RhoGEF-Rho signalling pathway. G12/13-coupled receptor stimulation generates GTP-bound Gα12 or Gα13. Both Gα subunits interact with the RH domain of p115RhoGEF. The interaction with Gα13, but not Gα12, stimulates RhoGEF activity through the DH/PH domains, possibly through a conformational change of the linker region between the RH and DH/PH domains. The RH domain of p115RhoGEF has GAP activity for both Gα12 and Gα13, which terminates the signal.
